A KEGG ortholog group

[Pathways]
MAPK signaling pathway (map04010)
Ras signaling pathway (map04014)
Rap1 signaling pathway (map04015)
Cytokine-cytokine receptor interaction (map04060)
Viral protein interaction with cytokine and cytokine receptor (map04061)
PI3K-Akt signaling pathway (map04151)
Osteoclast differentiation (map04380)
Hematopoietic cell lineage (map04640)
TNF signaling pathway (map04668)
Alzheimer disease (map05010)
Pathways of neurodegeneration - multiple diseases (map05022)
Rheumatoid arthritis (map05323)

[Functional classification]
KEGG Orthology (KO) > Brite Hierarchies > Protein families: signaling and cellular processes > Cytokines and neuropeptides
Cytokines and neuropeptides > Cytokines > CSF and other factors

Name of this ortholog: macrophage colony-stimulating factor 1
KEGG ortholog K05453
Symbol: CSF1, MCSF

[Genes in model organisms]
Homo sapiens (human): CSF1
Mus musculus (house mouse): Csf1
Rattus norvegicus (rat): Csf1
Danio rerio (zebrafish): csf1a

[References]
Wong GG et al. Human CSF-1: molecular cloning and expression of 4-kb cDNA encoding the human urinary protein. Science 235:1504-8 (1987) PMID:3493529
